CRL4-DCAF12 E3 ubiquitin ligase complex, CUL4B variant
Organism: Homo sapiens
Complex Portal accession: CPX-2406
Also called: (CRL4)DCAF12 complex
Assembly: Heterotetramer

E3 ubiquitin ligase which catalyzes the transfer of ubiquitin from an E2 enzyme to a substrate bound to a substrate receptor DCAF12. The complex is active in the regulation of autophagy by ubiquitinating and targeting for destruction MAGEA3 (P43357) and MAGEA6 (P43360) activators of RING-type zinc finger-containing E3 ubiquitin-protein ligases that acts as repressors of autophagy. Regulates HIPPO pathway-mediated cellular proliferation and apoptosis by targeting YP1 (P46937) for ubiquitination. Regulates spermatogenesis and T-cell activation by ubiquitinating the MOV10 (Q9HCE1) helicase, thus effecting miRNA gene silencing. Recognizes a specific motif, a degron, which is less then 10 amino acids long and contains a diglutamate (Glu-Glu) and is present in the C-terminus of substrate proteins.

Properties: The cullin protein (CUL4A/B) acts as an assembly factor that provides a scaffold for assembly of a RING box-domain protein (RBX1), the adaptor protein (DDB1) and a substrate receptor known as a DCAFs (DDB1 and Cullin4-Associated Factor) recruited by DDB1 which in turn recognize specific substrate proteins for ubiquitination. DDB1 uses one of its three beta-propeller domains to anchor to the N-terminal region of CUL4 whilst the other two form an interwoven double-propeller U-shaped fold which provide a binding surface for DCAF proteins.

Gene Ontology: Cul4B-RING E3 ubiquitin ligase complex (GO:0031465); ubiquitin binding (GO:0043130); ubiquitin protein ligase activity (GO:0061630); regulation of autophagy (GO:0010506); regulation of cell population proliferation (GO:0042127); regulation of gene silencing by miRNA (GO:0060964)

Components:
RBX1 (E3 ubiquitin-protein ligase RBX1, UniProt P62877), 1 copy
CUL4B (Cullin-4B, UniProt Q13620), 1 copy
DDB1 (DNA damage-binding protein 1, UniProt Q16531), 1 copy
DCAF12 (DDB1- and CUL4-associated factor 12, UniProt Q5T6F0), 1 copy

EC: 2.3.2.27
Reactome: R-HSA-976149
PDB structures: 3I7P
Evidence: biological system reconstruction evidence based on inference from background scientific knowledge used in manual assertion (ECO:0005547)
References: PMID 16949367, PMID 31267705, PMID 32627813, PMID 33869224, PMID 34065512